Fondaparinux Action Pathway
Source: PathBank, through Pathway Commons. Organism: Homo sapiens.
Genes (11): F13A1, F13B, F3, F7, F8, F9, FGA, FGB, FGG, GGCX, VKORC1
Small molecules (2): phylloquinone; vitamin K epoxide
Pathway Commons derived these pairs by rule from the database's reactions. Any PMIDs belong to those reactions, and may not test the pair.

Relations between its molecules:
- Each of F13A1, F13B changes the state of FGA, FGB, FGG.
- vitamin K epoxide is consumed under control of GGCX; VKORC1 [PMID 23928358, 29581108].
- vitamin K epoxide is used to produce phylloquinone.
- Each of GGCX, VKORC1 controls production of phylloquinone.
- Found in complexes with one another: FGA, FGB, FGG [PMID 19296670].
- Found in complexes with one another: F13A1, F13B [PMID 12524220, 14681455, 27363989].
- Found in complexes with one another: F3, F7 [PMID 7662667, 12787023].
- Found in complexes with one another: F8, F9.